Relations of Homo sapiens hydroxylamine in HumanCyc, through Pathway Commons
Pathway Commons derived these pairs by rule from the database's reactions. Any PMIDs belong to those reactions, and may not test the pair.

hydroxylamine is used to produce pyruvic oxime.
hydroxylamine reacts with pyruvate.